A mathematical model (Eukaryota)

Compartments: cytosol (size 1) GO:0005829

Species
- NatP: initial 500
- MisP: initial 0
- Ub: initial 500; InterPro IPR000626
- E1: initial 100; InterPro IPR000011
- E2: initial 100; InterPro IPR000608
- E3: initial 100; InterPro IPR000569
- DUB: initial 200; InterPro IPR001394
- Proteasome: initial 100; GO:0000502
- ROS: initial 10; CHEBI:26523
- E1_Ub: initial 0; InterPro IPR000011; InterPro IPR000626
- E2_Ub: initial 0; InterPro IPR000626; InterPro IPR000608
- E3_MisP: initial 0
- MisP_Ub: initial 0
- MisP_Ub2: initial 0
- MisP_Ub3: initial 0
- MisP_Ub4: initial 0
- MisP_Ub5: initial 0
- MisP_Ub6: initial 0
- MisP_Ub7: initial 0
- MisP_Ub8: initial 0
- MisP_Ub4_Proteasome: initial 0
- MisP_Ub5_Proteasome: initial 0
- MisP_Ub6_Proteasome: initial 0
- MisP_Ub7_Proteasome: initial 0
- MisP_Ub8_Proteasome: initial 0
- ATP: initial 10000; fixed; CHEBI:15422
- ADP: initial 1000; fixed; CHEBI:16761
- AMP: initial 1000; fixed; CHEBI:16027
- Source: initial 1; fixed
- degUb4: initial 0
- degUb5: initial 0
- degUb6: initial 0
- degUb7: initial 0
- degUb8: initial 0
- totMisP: initial 0
- refNatP: initial 0
- AggP: initial 0
- SeqAggP: initial 0
- AggP_Proteasome: initial 0

Reactions
1. ProteinSynthesis: Source => NatP
   rate = k1 * Source
   GO:0009059
2. Misfolding: NatP + ROS => MisP + ROS + totMisP
   rate = k2 * NatP * ROS
   GO:0022417
3. Refolding: MisP => NatP + refNatP
   rate = k3 * MisP
   GO:0042026
4. MisPE3Binding: MisP + E3 => E3_MisP
   rate = k61 * MisP * E3
   GO:0004842, GO:0005515
5. MisPE3Release: E3_MisP => MisP + E3
   rate = k61r * E3_MisP
   GO:0043624
6. E1UbBinding: E1 + Ub + ATP => E1_Ub + AMP
   rate = k62 * E1 * Ub * ATP / (5000 + ATP)
   GO:0005515, GO:0008641, GO:0006167
7. E2UbBinding: E2 + E1_Ub => E2_Ub + E1
   rate = k63 * E2 * E1_Ub
   GO:0019787, GO:0005515
8. Monoubiquitination: E2_Ub + E3_MisP => MisP_Ub + E2 + E3
   rate = k64 * E2_Ub * E3_MisP
   GO:0006513
9. Polyubiquitination1: MisP_Ub + E2_Ub => MisP_Ub2 + E2
   rate = k65 * MisP_Ub * E2_Ub
   GO:0000209
10. Polyubiquitination2: MisP_Ub2 + E2_Ub => MisP_Ub3 + E2
   rate = k65 * MisP_Ub2 * E2_Ub
   GO:0000209
11. Polyubiquitination3: MisP_Ub3 + E2_Ub => MisP_Ub4 + E2
   rate = k65 * MisP_Ub3 * E2_Ub
   GO:0000209
12. Polyubiquitination4: MisP_Ub4 + E2_Ub => MisP_Ub5 + E2
   rate = k65 * MisP_Ub4 * E2_Ub
   GO:0000209
13. Polyubiquitination5: MisP_Ub5 + E2_Ub => MisP_Ub6 + E2
   rate = k65 * MisP_Ub5 * E2_Ub
   GO:0000209
14. Polyubiquitination6: MisP_Ub6 + E2_Ub => MisP_Ub7 + E2
   rate = k65 * MisP_Ub6 * E2_Ub
   GO:0000209
15. Polyubiquitination7: MisP_Ub7 + E2_Ub => MisP_Ub8 + E2
   rate = k65 * MisP_Ub7 * E2_Ub
   GO:0000209
16. Deubiqutination1: MisP_Ub8 + DUB => MisP_Ub7 + DUB + Ub
   rate = k66 * MisP_Ub8 * DUB
   GO:0016579
17. Deubiqutination2: MisP_Ub7 + DUB => MisP_Ub6 + DUB + Ub
   rate = k66 * MisP_Ub7 * DUB
   GO:0016579
18. Deubiqutination3: MisP_Ub6 + DUB => MisP_Ub5 + DUB + Ub
   rate = k66 * MisP_Ub6 * DUB
   GO:0016579
19. Deubiqutination4: MisP_Ub5 + DUB => MisP_Ub4 + DUB + Ub
   rate = k66 * MisP_Ub5 * DUB
   GO:0016579
20. Deubiqutination5: MisP_Ub4 + DUB => MisP_Ub3 + DUB + Ub
   rate = k66 * MisP_Ub4 * DUB
   GO:0016579
21. Deubiqutination6: MisP_Ub3 + DUB => MisP_Ub2 + DUB + Ub
   rate = k66 * MisP_Ub3 * DUB
   GO:0016579
22. Deubiqutination7: MisP_Ub2 + DUB => MisP_Ub + DUB + Ub
   rate = k66 * MisP_Ub2 * DUB
   GO:0016579
23. Deubiqutination8: MisP_Ub + DUB => MisP + DUB + Ub
   rate = k66 * MisP_Ub * DUB
   GO:0016579
24. ProteasomeBinding1: MisP_Ub4 + Proteasome => MisP_Ub4_Proteasome
   rate = k67 * MisP_Ub4 * Proteasome
   GO:0005515
25. ProteasomeBinding2: MisP_Ub5 + Proteasome => MisP_Ub5_Proteasome
   rate = k67 * MisP_Ub5 * Proteasome
   GO:0005515
26. ProteasomeBinding3: MisP_Ub6 + Proteasome => MisP_Ub6_Proteasome
   rate = k67 * MisP_Ub6 * Proteasome
   GO:0005515
27. ProteasomeBinding4: MisP_Ub7 + Proteasome => MisP_Ub7_Proteasome
   rate = k67 * MisP_Ub7 * Proteasome
   GO:0005515
28. ProteasomeBinding5: MisP_Ub8 + Proteasome => MisP_Ub8_Proteasome
   rate = k67 * MisP_Ub8 * Proteasome
   GO:0005515
29. DeubiquitinationBoundMisP5: MisP_Ub8_Proteasome + DUB => MisP_Ub7_Proteasome + Ub + DUB
   rate = k68 * MisP_Ub8_Proteasome * DUB
   GO:0016579
30. DeubiquitinationBoundMisP4: MisP_Ub7_Proteasome + DUB => MisP_Ub6_Proteasome + Ub + DUB
   rate = k68 * MisP_Ub7_Proteasome * DUB
   GO:0016579
31. DeubiquitinationBoundMisP3: MisP_Ub6_Proteasome + DUB => MisP_Ub5_Proteasome + Ub + DUB
   rate = k68 * MisP_Ub6_Proteasome * DUB
   GO:0016579
32. DeubiquitinationBoundMisP2: MisP_Ub5_Proteasome + DUB => MisP_Ub4_Proteasome + Ub + DUB
   rate = k68 * MisP_Ub5_Proteasome * DUB
   GO:0016579
33. DeubiquitinationBoundMisP1: MisP_Ub4_Proteasome + DUB => MisP_Ub3 + Proteasome + Ub + DUB
   rate = k68 * MisP_Ub4_Proteasome * DUB
   GO:0016579
34. ProteasomeActivity1: MisP_Ub4_Proteasome + ATP => 4 Ub + Proteasome + ADP + degUb4
   rate = k69 * MisP_Ub4_Proteasome * ATP / (5000 + ATP)
   GO:0016887, GO:0008233
35. ProteasomeActivity2: MisP_Ub5_Proteasome + ATP => 5 Ub + Proteasome + ADP + degUb5
   rate = k69 * MisP_Ub5_Proteasome * ATP / (5000 + ATP)
   GO:0016887, GO:0008233
36. ProteasomeActivity3: MisP_Ub6_Proteasome + ATP => 6 Ub + Proteasome + ADP + degUb6
   rate = k69 * MisP_Ub6_Proteasome * ATP / (5000 + ATP)
   GO:0016887, GO:0008233
37. ProteasomeActivity4: MisP_Ub7_Proteasome + ATP => 7 Ub + Proteasome + ADP + degUb7
   rate = k69 * MisP_Ub7_Proteasome * ATP / (5000 + ATP)
   GO:0016887, GO:0008233
38. ProteasomeActivity5: MisP_Ub8_Proteasome + ATP => 8 Ub + Proteasome + ADP + degUb8
   rate = k69 * MisP_Ub8_Proteasome * ATP / (5000 + ATP)
   GO:0016887, GO:0008233
39. Aggregation1: 2 MisP => AggP
   rate = k71 * MisP * (MisP - 1) * 0.5
   GO:0006461
40. Aggregation2: MisP + AggP => 2 AggP
   rate = k71 * MisP * AggP
   GO:0006461
41. Aggregation3: 2 MisP_Ub => AggP
   rate = k72 * MisP_Ub * (MisP_Ub - 1) * 0.5
   GO:0006461
42. Aggregation4: 2 MisP_Ub2 => AggP
   rate = k72 * MisP_Ub2 * (MisP_Ub2 - 1) * 0.5
   GO:0006461
43. Aggregation5: 2 MisP_Ub3 => AggP
   rate = k72 * MisP_Ub3 * (MisP_Ub3 - 1) * 0.5
   GO:0006461
44. Aggregation6: 2 MisP_Ub4 => AggP
   rate = k72 * MisP_Ub4 * (MisP_Ub4 - 1) * 0.5
   GO:0006461
45. Aggregation7: 2 MisP_Ub5 => AggP
   rate = k72 * MisP_Ub5 * (MisP_Ub5 - 1) * 0.5
   GO:0006461
46. Aggregation8: 2 MisP_Ub6 => AggP
   rate = k72 * MisP_Ub6 * (MisP_Ub6 - 1) * 0.5
   GO:0006461
47. Aggregation9: 2 MisP_Ub7 => AggP
   rate = k72 * MisP_Ub7 * (MisP_Ub7 - 1) * 0.5
   GO:0006461
48. Aggregation10: 2 MisP_Ub8 => AggP
   rate = k72 * MisP_Ub8 * (MisP_Ub8 - 1) * 0.5
   GO:0006461
49. Aggregation11: MisP_Ub + MisP => AggP
   rate = k72 * MisP_Ub * MisP
   GO:0006461
50. Aggregation12: MisP_Ub2 + MisP => AggP
   rate = k72 * MisP_Ub2 * MisP
   GO:0006461
51. Aggregation13: MisP_Ub3 + MisP => AggP
   rate = k72 * MisP_Ub3 * MisP
   GO:0006461
52. Aggregation14: MisP_Ub4 + MisP => AggP
   rate = k72 * MisP_Ub4 * MisP
   GO:0006461
53. Aggregation15: MisP_Ub5 + MisP => AggP
   rate = k72 * MisP_Ub5 * MisP
   GO:0006461
54. Aggregation16: MisP_Ub6 + MisP => AggP
   rate = k72 * MisP_Ub6 * MisP
   GO:0006461
55. Aggregation17: MisP_Ub7 + MisP => AggP
   rate = k72 * MisP_Ub7 * MisP
   GO:0006461
56. Aggregation18: MisP_Ub8 + MisP => AggP
   rate = k72 * MisP_Ub8 * MisP
   GO:0006461
57. Aggregation19: MisP_Ub + AggP => 2 AggP
   rate = k72 * MisP_Ub * AggP
   GO:0006461
58. Aggregation20: MisP_Ub2 + AggP => 2 AggP
   rate = k72 * MisP_Ub2 * AggP
   GO:0006461
59. Aggregation21: MisP_Ub3 + AggP => 2 AggP
   rate = k72 * MisP_Ub3 * AggP
   GO:0006461
60. Aggregation22: MisP_Ub4 + AggP => 2 AggP
   rate = k72 * MisP_Ub4 * AggP
   GO:0006461
61. Aggregation23: MisP_Ub5 + AggP => 2 AggP
   rate = k72 * MisP_Ub5 * AggP
   GO:0006461
62. Aggregation24: MisP_Ub6 + AggP => 2 AggP
   rate = k72 * MisP_Ub6 * AggP
   GO:0006461
63. Aggregation25: MisP_Ub7 + AggP => 2 AggP
   rate = k72 * MisP_Ub7 * AggP
   GO:0006461
64. Aggregation26: MisP_Ub8 + AggP => 2 AggP
   rate = k72 * MisP_Ub8 * AggP
   GO:0006461
65. Aggregation27: MisP_Ub + MisP_Ub2 => AggP
   rate = k72 * MisP_Ub * MisP_Ub2
   GO:0006461
66. Aggregation28: MisP_Ub + MisP_Ub3 => AggP
   rate = k72 * MisP_Ub * MisP_Ub3
   GO:0006461
67. Aggregation29: MisP_Ub + MisP_Ub4 => AggP
   rate = k72 * MisP_Ub * MisP_Ub4
   GO:0006461
68. Aggregation30: MisP_Ub + MisP_Ub5 => AggP
   rate = k72 * MisP_Ub * MisP_Ub5
   GO:0006461
69. Aggregation31: MisP_Ub + MisP_Ub6 => AggP
   rate = k72 * MisP_Ub * MisP_Ub6
   GO:0006461
70. Aggregation32: MisP_Ub + MisP_Ub7 => AggP
   rate = k72 * MisP_Ub * MisP_Ub7
   GO:0006461
71. Aggregation33: MisP_Ub + MisP_Ub8 => AggP
   rate = k72 * MisP_Ub * MisP_Ub8
   GO:0006461
72. Aggregation34: MisP_Ub2 + MisP_Ub3 => AggP
   rate = k72 * MisP_Ub2 * MisP_Ub3
   GO:0006461
73. Aggregation35: MisP_Ub2 + MisP_Ub4 => AggP
   rate = k72 * MisP_Ub2 * MisP_Ub4
   GO:0006461
74. Aggregation36: MisP_Ub2 + MisP_Ub5 => AggP
   rate = k72 * MisP_Ub2 * MisP_Ub5
   GO:0006461
75. Aggregation37: MisP_Ub2 + MisP_Ub6 => AggP
   rate = k72 * MisP_Ub2 * MisP_Ub6
   GO:0006461
76. Aggregation38: MisP_Ub2 + MisP_Ub7 => AggP
   rate = k72 * MisP_Ub2 * MisP_Ub7
   GO:0006461
77. Aggregation39: MisP_Ub2 + MisP_Ub8 => AggP
   rate = k72 * MisP_Ub2 * MisP_Ub8
   GO:0006461
78. Aggregation40: MisP_Ub3 + MisP_Ub4 => AggP
   rate = k72 * MisP_Ub3 * MisP_Ub4
   GO:0006461
79. Aggregation41: MisP_Ub3 + MisP_Ub5 => AggP
   rate = k72 * MisP_Ub3 * MisP_Ub5
   GO:0006461
80. Aggregation42: MisP_Ub3 + MisP_Ub6 => AggP
   rate = k72 * MisP_Ub3 * MisP_Ub6
   GO:0006461
81. Aggregation43: MisP_Ub3 + MisP_Ub7 => AggP
   rate = k72 * MisP_Ub3 * MisP_Ub7
   GO:0006461
82. Aggregation44: MisP_Ub3 + MisP_Ub8 => AggP
   rate = k72 * MisP_Ub3 * MisP_Ub8
   GO:0006461
83. Aggregation45: MisP_Ub4 + MisP_Ub5 => AggP
   rate = k72 * MisP_Ub4 * MisP_Ub5
   GO:0006461
84. Aggregation46: MisP_Ub4 + MisP_Ub6 => AggP
   rate = k72 * MisP_Ub4 * MisP_Ub6
   GO:0006461
85. Aggregation47: MisP_Ub4 + MisP_Ub7 => AggP
   rate = k72 * MisP_Ub4 * MisP_Ub7
   GO:0006461
86. Aggregation48: MisP_Ub4 + MisP_Ub8 => AggP
   rate = k72 * MisP_Ub4 * MisP_Ub8
   GO:0006461
87. Aggregation49: MisP_Ub5 + MisP_Ub6 => AggP
   rate = k72 * MisP_Ub5 * MisP_Ub6
   GO:0006461
88. Aggregation50: MisP_Ub5 + MisP_Ub7 => AggP
   rate = k72 * MisP_Ub5 * MisP_Ub7
   GO:0006461
89. Aggregation51: MisP_Ub5 + MisP_Ub8 => AggP
   rate = k72 * MisP_Ub5 * MisP_Ub8
   GO:0006461
90. Aggregation52: MisP_Ub6 + MisP_Ub7 => AggP
   rate = k72 * MisP_Ub6 * MisP_Ub7
   GO:0006461
91. Aggregation53: MisP_Ub6 + MisP_Ub8 => AggP
   rate = k72 * MisP_Ub6 * MisP_Ub8
   GO:0006461
92. Aggregation54: MisP_Ub7 + MisP_Ub8 => AggP
   rate = k72 * MisP_Ub7 * MisP_Ub8
   GO:0006461
93. SequesteringOfAggregates: AggP => SeqAggP
   rate = k73 * AggP
   GO:0051220
94. ProteasomeInhibtion: AggP + Proteasome => AggP_Proteasome
   rate = k74 * AggP * Proteasome
   GO:0008539

Parameters
k1 = 0.01; k2 = 2e-06; k3 = 4e-06; k61 = 1.7e-05; k61r = 0.0002; k62 = 0.0002; k63 = 0.001; k64 = 0.001; k65 = 0.01; k66 = 1e-05; k67 = 1e-05; k68 = 1e-05
k69 = 0; k71 = 1e-08; k72 = 1e-08; k73 = 0.001; k74 = 1e-05

This is Proctor2007 - Age related decline of proteolysis, ubiquitin-proteome system (BioModels BIOMD0000000105).

Organism: Eukaryota
Publication: PMID 17408507
Annotated as: GO:0043161

Proctor2007 - Age related decline of proteolysis, ubiquitin-proteome system
This is a stochastic model of the ubiquitin-proteasome system for a generic pool of native proteins (NatP), which have a half-life of about 10 hours under normal conditions. It is assumed that these proteins are only degraded after they have lost their native structure due to a damage event. This is represented in the model by the misfolding reaction which depends on the level of reactive oxygen species (ROS) in the cell. Misfolded proteins (MisP) are first bound by an E3 ubiquitin ligase. Ubiquitin (Ub) is activated by E1 (ubiquitin-activating enzyme) and then passed to E2 (ubiquitin-conjugating enzyme). The E2 enzyme then passes the ubiquitin molecule to the E3/MisP complex with the net effect that the misfolded protein is monoubiquitinated and both E2 and E3 are released. Further ubiquitin molecules are added in a step-wise manner. When the chain of ubiquitin molecules is of length 4 or more, the polyubiquitinated misfolded protein may bind to the proteasome. The model also includes de-ubiquitinating enzymes (DUB) which cleave ubiquitin molecules from the chain in a step-wise manner. They work on chains attached to misfolded proteins both unbound and bound to the proteasomes. Misfolded proteins bound to the proteasome may be degraded releasing ubiquitin. Misfolded proteins including ubiquitinated proteins may also aggregate. Aggregates (AggP) may be sequestered (Seq_AggP) which takes them out of harm's way or they may bind to the proteasome (AggP_Proteasome). Proteasomes bound by aggregates are no longer available for protein degradation.
Figure 2 and Figure 3 has been simulated using Gillespie2.
This model is described in the article:
An in silico model of the ubiquitin-proteasome system that incorporates normal homeostasis and age-related decline.
Proctor CJ, Tsirigotis M, Gray DA.
BMC Syst Biol 2007; 1: 17
Abstract:
BACKGROUND: The ubiquitin-proteasome system is responsible for homeostatic degradation of intact protein substrates as well as the elimination of damaged or misfolded proteins that might otherwise aggregate. During ageing there is a decline in proteasome activity and an increase in aggregated proteins. Many neurodegenerative diseases are characterised by the presence of distinctive ubiquitin-positive inclusion bodies in affected regions of the brain. These inclusions consist of insoluble, unfolded, ubiquitinated polypeptides that fail to be targeted and degraded by the proteasome. We are using a systems biology approach to try and determine the primary event in the decline in proteolytic capacity with age and whether there is in fact a vicious cycle of inhibition, with accumulating aggregates further inhibiting proteolysis, prompting accumulation of aggregates and so on. A stochastic model of the ubiquitin-proteasome system has been developed using the Systems Biology Mark-up Language (SBML). Simulations are carried out on the BASIS (Biology of Ageing e-Science Integration and Simulation) system and the model output is compared to experimental data wherein levels of ubiquitin and ubiquitinated substrates are monitored in cultured cells under various conditions. The model can be used to predict the effects of different experimental procedures such as inhibition of the proteasome or shutting down the enzyme cascade responsible for ubiquitin conjugation. RESULTS: The model output shows good agreement with experimental data under a number of different conditions. However, our model predicts that monomeric ubiquitin pools are always depleted under conditions of proteasome inhibition, whereas experimental data show that monomeric pools were depleted in IMR-90 cells but not in ts20 cells, suggesting that cell lines vary in their ability to replenish ubiquitin pools and there is the need to incorporate ubiquitin turnover into the model. Sensitivity analysis of the model revealed which parameters have an important effect on protein turnover and aggregation kinetics. CONCLUSION: We have developed a model of the ubiquitin-proteasome system using an iterative approach of model building and validation against experimental data. Using SBML to encode the model ensures that it can be easily modified and extended as more data become available. Important aspects to be included in subsequent models are details of ubiquitin turnover, models of autophagy, the inclusion of a pool of short-lived proteins and further details of the aggregation process.